UDP-2-acetamido-4-amino-2,4,6-trideoxy-alpha-D-galactose (cpd34251) in ModelSEED biochemistry

formula C17H27N4O15P2, charge -1, mass 589.366; SMILES CC(=O)N[C@H]1[C@@H](OP(=O)([O-])OP(=O)([O-])OC[C@H]2O[C@@H](n3ccc(=O)[nH]c3=O)[C@H](O)[C@@H]2O)O[C@H](C)[C@H]([NH3+])[C@@H]1O; InChIKey FUUMLYWEEZBCQR-JTRQKHRHSA-M

Synonyms: UDP-acetamido-4-amino-6-deoxygalactopyranose

MetaCyc CPD-16606

Consumed in:
- di-trans,poly-cis-Undecaprenyl phosphate + UDP-2-acetamido-4-amino-2,4,6-trideoxy-alpha-D-galactose <=> UMP + 2-acetamido-4-amino-2,4,6-trideoxy-alpha-D-galactosyl-diphospho-ditrans,octacis-undecaprenol (rxn44830)
- ATP + 2-Oxoglutarate + UDP-2-acetamido-4-amino-2,4,6-trideoxy-alpha-D-galactose <=> ADP + Phosphate + H+ + UDP-D-FucNAc-4N-(2)-oxoglutarate (rxn46109)
- 2-Oxoglutarate + UDP-2-acetamido-4-amino-2,4,6-trideoxy-alpha-D-galactose <=> L-Glutamate + UDP-2-acetamido-2,6-dideoxy-alpha-D-xylo-4-hexulose (rxn47159)
- FORMYL-THF-GLU-N + UDP-2-acetamido-4-amino-2,4,6-trideoxy-alpha-D-galactose <=> H+ + THF-GLU-N + UDP-2-acetamido-4-formamido-2,4,6-trideoxy-alpha-D-galactose (rxn60493)